EC 3.4.24.24: gelatinase A (BRENDA) (part 4 of 7)
Reaction: Cleavage of gelatin type I and collagen types IV, V, VII, X. Cleaves the collagen-like sequence Pro-Gln-Gly-/-Ile-Ala-Gly-Gln

Inhibitors (-) (continued):
- TIMP-1; Homo sapiens [Olson 1997]
- TIMP-2; Homo sapiens, Mus musculus, Canis lupus familiaris [Hutton 1998, Lee 2002, Olson 1997, Chen 2002, Wu 2007, Nakaichi 2007]
- TIMP-2 (pro-MMP-2-TIMP-2 complexes are endocytosed into HT-1080 cells); Homo sapiens [Robinet 2008]
- TIMP-2 (specific for MMP-2); Homo sapiens [Bogusiewicz 2007]
- TIMP-4 (tissue inhibitor of metalloproteinases); Homo sapiens [Bigg 1997]
- Tissue inhibitor of metalloproteinase-1; Homo sapiens [Fridman 1995]
- Tissue inhibitor of metalloproteinase-2; Homo sapiens, Bos taurus [Ochieng 1994, Gohlke 1996, Fridman 1995, Das 2004]
- Tissue inhibitor of metalloproteinase-2 (TIMP-2, not only a potent inhibitor of the activated enzyme but also prevents the generation of low-molecular-mass species and full enzymic activity from the zymogen); Homo sapiens [Fridman 1993]
- Tissue inhibitor of metalloproteinase-2 (gelatinase A/TIMP-2-complex may be a matrix metalloproteinase of the second step: it starts its proteolytic attack after it has switched off the activity of other matrix metalloproteinases); Oryctolagus cuniculus [Kolkenbrock 1994]
- Tissue inhibitor of metalloproteinase-2 (purification and characterization of a two-chain form of the inhibitor and a low MW TIMP-like protein, proteolytic processing of TIMP-2 plays a role in the regulation of gelatinase A in the extracellular matrix); Homo sapiens [Miyazaki 1993]
- Tissue inhibitor of metalloproteinase-2 activity of the inhibitor is regulated by C-terminal domain interactions; Homo sapiens [Willenbrock 1993]
- Tissue inhibitor of metalloproteinases; Homo sapiens, Oryctolagus cuniculus [Okada 1990, Murphy 1985]
- tissue inhibitor of metalloproteinases-2 (TIMP-2, complex formation with MMP-14 and MMP-2 activates the enzyme, overview); Homo sapiens [Rutges 2008]
- tissue inhibitors of metalloproteinase 2 TIMP2; Homo sapiens [Higashi 2013]
- UK-370106; Homo sapiens [Whitlock 2007]
- vitexin (interacts with enzyme residues Leu83, Ala84, His130, Pro140, Ala139, Met138, Ala, 136, Leu137, Thr143, Tyr142, Val117, His120, and Ile141, binding structure analysis, and modelling, overview); Homo sapiens [Abu Bakar 2019]
- YGNDAMPL (APP-IP delta N2); Homo sapiens [Higashi 2003]
- Zn2+ (required, synthetic 19000 MW catalytic domain, inhibition at high concentration); Homo sapiens [Ye 1995]

Ki:
- 0.0000072 mM for TIMP-2 (pH 8.0, 25°C, 62 kDa form); Homo sapiens [Olson 1997]
- 0.0000097 mM for TIMP-1 (pH 8.0, 25°C, 62 kDa form); Homo sapiens [Olson 1997]
- 0.00005 mM for methyl 2-(4-(4-[(2-thiiranylpropyl)-sulfonyl]phenoxy)phenyl)acetate; Homo sapiens [Ikejiri 2005]
- 0.000275 mM for TIMP-2 (pH 8.0, 25°C, 45 kDa form); Homo sapiens [Olson 1997]
- 0.00046 mM for 2-(4-(4-[(2-thiiranylpropyl)sulfonyl]phenoxy)phenyl)acetic acid; Homo sapiens [Ikejiri 2005]
- 0.0011 mM for TIMP-2 (pH 7.5, 25°C); Homo sapiens [Hutton 1998]

IC50:
- 0.0000005 mM for ilomastat (pH 7.4, 37°C); Homo sapiens [Akers 2012]
- 0.0000011 mM for ilomastat; Homo sapiens [Moroy 2007]
- 0.000009 mM for 2-[(4-biphenyl-4-yl-3,6-dihydropyridin-1(2H)-yl)sulfonyl]-N-hydroxyacetamide; Homo sapiens [Whitlock 2007]
- 0.0000092 mM for (2E)-3-(N-hydroxycarbamoyl)-2-isopropionyl-L-tryptophan-N-methylamide; Homo sapiens [Moroy 2007]
- 0.000017 mM for 2-[[4-(2-fluorobiphenyl-4-yl)-3,6-dihydropyridin-1(2H)-yl]sulfonyl]-N-hydroxyacetamide; Homo sapiens [Whitlock 2007]
- 0.00012 mM for (2E)-3-(N-hydroxycarbamoyl)-2-[(2E)-3-phenylprop-2-en-1-ylidene]propionyl-L-tryptophan-N-methylamide; Homo sapiens [Moroy 2007]
- 0.000123 mM for (2E)-3-(N-hydroxycarbamoyl)-2-heptylidenepropionyl-L-tryptophan-N-methylamide; Homo sapiens [Moroy 2007]
- 0.000173 mM for N-hydroxy-2-([4-[2-methyl-3'-(trifluoromethoxy)biphenyl-4-yl]-3,6-dihydropyridin-1(2H)-yl]sulfonyl)acetamide; Homo sapiens [Whitlock 2007]
- 0.000188 mM for 2-([4-[3'-(2-aminoethoxy)-2-methylbiphenyl-4-yl]piperidin-1-yl]sulfonyl)-N-hydroxy-2-methylpropanamide; Homo sapiens [Whitlock 2007]
- 0.000196 mM for N-hydroxy-2-([4-[3'-(methoxymethyl)-2-methylbiphenyl-4-yl]-3,6-dihydropyridin-1(2H)-yl]sulfonyl)acetamide; Homo sapiens [Whitlock 2007]
- 0.000196 mM for N-hydroxy-2-methyl-2-[(4-[2-methyl-3'-[2-(methylamino)ethoxy]biphenyl-4-yl]piperidin-1-yl)sulfonyl]propanamide; Homo sapiens [Whitlock 2007]
- 0.000222 mM for N-hydroxy-2-[[4-(3'-methoxy-2-methylbiphenyl-4-yl)-3,6-dihydropyridin-1(2H)-yl]sulfonyl]acetamide; Homo sapiens [Whitlock 2007]
- 0.000262 mM for N-hydroxy-2-([4-[3'-(2-hydroxyethoxy)-2-methylbiphenyl-4-yl]piperidin-1-yl]sulfonyl)-2-methylpropanamide; Homo sapiens [Whitlock 2007]
- 0.00028 mM for (2E)-3-(N-hydroxycarbamoyl)-2-(3-phenylpropylidene)propionyl-L-tryptophan-N-methylamide; Homo sapiens [Moroy 2007]
- 0.00032 mM for N-hydroxy-2-[[4-(2-methylbiphenyl-4-yl)-3,6-dihydropyridin-1(2H)-yl]sulfonyl]acetamide; Homo sapiens [Whitlock 2007]
- 0.000457 mM for 2-[[4-(3'-ethoxy-2-methylbiphenyl-4-yl)piperidin-1-yl]sulfonyl]-N-hydroxy-2-methylpropanamide; Homo sapiens [Whitlock 2007]
- 0.000529 mM for N-hydroxy-2-[(4-[4-[6-(2-hydroxyethoxy)pyridin-2-yl]-3-methylphenyl]piperidin-1-yl)sulfonyl]-2-methylpropanamide; Homo sapiens [Whitlock 2007]
- 0.000534 mM for 2-[(4-[3'-[2-(dimethylamino)ethoxy]-2-methylbiphenyl-4-yl]piperidin-1-yl)sulfonyl]-N-hydroxy-2-methylpropanamide; Homo sapiens [Whitlock 2007]
- 0.00062 mM for 2-[[4-(2-chlorobiphenyl-4-yl)-3,6-dihydropyridin-1(2H)-yl]sulfonyl]-N-hydroxyacetamide; Homo sapiens [Whitlock 2007]
- 0.000776 mM for 2-[[4-(2,3'-dimethylbiphenyl-4-yl)-3,6-dihydropyridin-1(2H)-yl]sulfonyl]-N-hydroxyacetamide; Homo sapiens [Whitlock 2007]
- 0.000853 mM for N-hydroxy-2-([4-[3'-(2-methoxyethoxy)-2-methylbiphenyl-4-yl]piperidin-1-yl]sulfonyl)-2-methylpropanamide; Homo sapiens [Whitlock 2007]
- 0.000998 mM for 2-[[4-(3'-ethoxy-2-methylbiphenyl-4-yl)-3,6-dihydropyridin-1(2H)-yl]sulfonyl]-N-hydroxyacetamide; Homo sapiens [Whitlock 2007]
- 0.001208 mM for 2-[[4-(3'-ethyl-2-methylbiphenyl-4-yl)-3,6-dihydropyridin-1(2H)-yl]sulfonyl]-N-hydroxyacetamide; Homo sapiens [Whitlock 2007]
- 0.00308 mM for N-hydroxy-2-([4-[2-(trifluoromethyl)biphenyl-4-yl]-3,6-dihydropyridin-1(2H)-yl]sulfonyl)acetamide; Homo sapiens [Whitlock 2007]
- 0.00438 mM for 2-[[4-(2-ethylbiphenyl-4-yl)-3,6-dihydropyridin-1(2H)-yl]sulfonyl]-N-hydroxyacetamide; Homo sapiens [Whitlock 2007]
- 0.0073-0.015 mM for ISYGNDALMP (pH 7.5, 37°C, recombinant fragments of MMP-2); Homo sapiens [Higashi 2008]
- 0.01 mM for peptide P713 (pH 7.0, 22°C); Homo sapiens [Xu 2007]
- 0.0342 mM for UK-370106; Homo sapiens [Whitlock 2007]
- 0.061 mM for L-cysteine (recombinant enzyme); Homo sapiens [Emara 2006]
- 0.0785 mM for (2E)-3-(N-hydroxycarbamoyl)-2-[(2E)-but-2-en-1-ylidene]propionyl-L-tryptophan-N-methylamide; Homo sapiens [Moroy 2007]
- 0.118 mM for L-histidine (recombinant enzyme); Homo sapiens [Emara 2006]
- 0.141 mM for ascorbic acid (recombinant enzyme); Homo sapiens [Emara 2006]
- 0.195 mM for GSH (recombinant enzyme); Homo sapiens [Emara 2006]
- 0.547 mM for GSSG (recombinant enzyme); Homo sapiens [Emara 2006]
- 0.727 mM for L-homocysteine (recombinant enzyme); Homo sapiens [Emara 2006]
- 1 mM for N-acetylcysteine (recombinant enzyme); Homo sapiens [Emara 2006]
- 8.68 mM for L-methionine (recombinant enzyme); Homo sapiens [Emara 2006]

KM:
- kinetic analysis of LS276-THP hydrolysis by MMP-2; Homo sapiens [Akers 2012]
- kinetics of trunacted enzyme and modified fibrinogen substrates, Michaelis-Menten mechanism, overview; Homo sapiens [Monaco 2007]
- 0.001 mM for vitronectin of MW 75000; Homo sapiens [Imai 1995]
- 0.0012 mM for vitronectin of MW 65000; Homo sapiens [Imai 1995]
- 0.00152 mM for MOAcPLGLA2pr(Dnp)-AR-NH2 (pH 8.0, 25°C, 45 kDa form); Homo sapiens [Olson 1997]
- 0.00306 mM for MOAcPLGLA2pr(Dnp)-AR-NH2 (pH 8.0, 25°C, 62 kDa form); Homo sapiens [Olson 1997]
- 0.0044 mM for alpha1(V)436-447 fTHP (pH 7.5, 30°C); Homo sapiens [Lauer-Fields 2003]
- 0.0057 mM for Mca-Pro-Leu-Gly-Leu-Dap-Ala-Arg-NH2 (pH 7.5, 37°C, GaCDfn, with fibronectin-like insert); Homo sapiens [Cheng 2003]
- 0.0085 mM for type I collagen; Gallus gallus [Aimes 1995]
- 0.0085 mM for type I collagen (pH 7.5, 25°C); Homo sapiens [Lauer-Fields 2003]
- 0.0099 mM for Mca-Pro-Leu-Gly-Leu-Dap-Ala-Arg-NH2 (pH 7.5, 37°C, GaCD, without fibronectin-like insert); Homo sapiens [Cheng 2003]
- 0.0172 mM for fTHP-3 (pH 7.5, 30°C); Homo sapiens [Lauer-Fields 2003]
- 0.059 mM for Dnp-Pro-beta-cyclohexyl-Ala-Gly-Cys(Me)-His-Ala-Lys(N-Me-Abz)-NH2 (pH 7.5, 37°C, GaCD, without fibronectin-like insert); Homo sapiens [Cheng 2003]
- 0.1 mM for peptide A13R (37°C, mutant E412D); Homo sapiens [Chen 2003]
- 0.118 mM for Dnp-Pro-beta-cyclohexyl-Ala-Gly-Cys(Me)-His-Ala-Lys(N-Me-Abz)-NH2 (pH 7.5, 37°C, GaCDfn, with fibronectin-like insert); Homo sapiens [Cheng 2003]
- 0.134 mM for Acetyl-Pro-Leu-Gly-thioester-Leu-Leu-Gly ethyl ester (gelatinase A synthetic 19000 MW catalytic domain); Homo sapiens [Ye 1995]
- 0.136 mM for Ac-Pro-Leu-Gly-[2-mercapto-4-methylpentanoyl]-Leu-Gly-OEt (pH 7.5, 37°C, GaCD, without fibronectin-like insert); Homo sapiens [Cheng 2003]
- 0.159 mM for fibrinogen (cleavage of the alpha-chain of the native substrate, full-length MMP-2, pH 7.1, 37°C); Homo sapiens [Monaco 2007]
- 0.172 mM for Ac-Pro-Leu-Gly-[2-mercapto-4-methylpentanoyl]-Leu-Gly-OEt (pH 7.5, 37°C, GaCDfn, with fibronectin-like insert); Homo sapiens [Cheng 2003]
- 0.2 mM for peptide B74 (37°C, mutant E412D); Homo sapiens [Chen 2003]
- 0.4 mM for peptide A13P (pH 7.5, 37°C); Homo sapiens [Chen 2002]
- 0.4 mM for peptide A13R (37°C); Homo sapiens [Chen 2003]
- 0.4 mM for peptide A13R (pH 7.5, 37°C); Homo sapiens [Chen 2002]
- 0.6 mM for peptide B74P (pH 7.5, 37°C); Homo sapiens [Chen 2002]
- 0.8 mM for peptide B74R (pH 7.5, 37°C); Homo sapiens [Chen 2002]
- 0.9 mM for peptide C9 (37°C, mutant E412D); Homo sapiens [Chen 2003]
- 1.1 mM for Gly-Pro-Gln-Gly-Ile-Trp-Gly-Gln; Homo sapiens [Netzel-Arnett 1993]
- 1.2 mM for peptide A3 (37°C, mutant E412D); Homo sapiens [Chen 2003]
- 1.3 mM for peptide A13 (37°C); Homo sapiens [Chen 2003]
- 1.3 mM for peptide A13 (pH 7.5, 37°C); Homo sapiens [Chen 2002]
- 15 mM for Gly-Pro-Gln-Gly-Ile-Ala-Gly-Gln; Homo sapiens [Netzel-Arnett 1993]
- 2.2 mM for peptide A34 (37°C); Homo sapiens [Chen 2003]
- 2.2 mM for peptide A34 (pH 7.5, 37°C); Homo sapiens [Chen 2002]
- 2.2 mM for peptide B74 (37°C); Homo sapiens [Chen 2003]
- 2.2 mM for peptide B74 (pH 7.5, 37°C); Homo sapiens [Chen 2002]
- 2.4 mM for peptide B37 (pH 7.5, 37°C); Homo sapiens [Chen 2002]
- 2.5 mM for peptide A13 (37°C, mutant E412D); Homo sapiens [Chen 2003]
- 3.2 mM for peptide A21A (pH 7.5, 37°C); Homo sapiens [Chen 2002]
- 3.4 mM for Gly-Pro-Gln-Gly-Ile-Ala-Ser-Gln; Homo sapiens [Netzel-Arnett 1993]
- 3.6 mM for peptide A3 (37°C); Homo sapiens [Chen 2003]
- 3.6 mM for peptide A3 (pH 7.5, 37°C); Homo sapiens [Chen 2002]
- 4.3 mM for peptide A34 (37°C, mutant E412D); Homo sapiens [Chen 2003]
- 4.4 mM for peptide C9 (37°C); Homo sapiens [Chen 2003]
- 4.4 mM for peptide C9 (pH 7.5, 37°C); Homo sapiens [Chen 2002]
- 4.5 mM for peptide B49 (pH 7.5, 37°C); Homo sapiens [Chen 2002]
- 4.8 mM for Gly-Pro-Gln-Gly-Ile-Phe-Gly-Gln; Homo sapiens [Netzel-Arnett 1993]
- 6.4 mM for peptide C9R (pH 7.5, 37°C); Homo sapiens [Chen 2002]
- 7.7 mM for peptide A21 (pH 7.5, 37°C); Homo sapiens [Chen 2002]

kcat:
- 0.00167 s-1 for vitronectin of MW 65000 and 75000; Homo sapiens [Imai 1995]
- 0.0022 s-1 for type V collagen (pH 7.5, 32°C); Homo sapiens [Lauer-Fields 2003]
- 0.0045 s-1 for type I collagen; Gallus gallus [Aimes 1995]
- 0.0045 s-1 for type I collagen (pH 7.5, 25°C); Homo sapiens [Lauer-Fields 2003]
- 0.017 s-1 for fTHP-3 (30°C); Homo sapiens [Lauer-Fields 2003]
- 0.0616 s-1 for alpha1(V)436-447 fTHP (pH 7.5, 30°C); Homo sapiens [Lauer-Fields 2003]
- 0.6 s-1 for Mca-Pro-Leu-Gly-Leu-Dap-Ala-Arg-NH2 (pH 7.5, 37°C, GaCDfn, with fibronectin-like insert); Homo sapiens [Cheng 2003]
- 0.612 s-1 for Gly-Pro-Gln-Gly-Ile-Trp-Gly-Gln; Homo sapiens [Netzel-Arnett 1993]
- 1.3 s-1 for MOAcPLGLA2pr(Dnp)-AR-NH2 (pH 8.0, 25°C, 45 kDa form); Homo sapiens [Olson 1997]
- 1.6 s-1 for Acetyl-Pro-Leu-Gly-thioester-Leu-Leu-Gly ethyl ester; Homo sapiens [Ye 1995]
- 1.7 s-1 for Mca-Pro-Leu-Gly-Leu-Dap-Ala-Arg-NH2 (pH 7.5, 37°C, GaCD, without fibronectin-like insert); Homo sapiens [Cheng 2003]
- 105 s-1 for peptide A13 (37°C); Homo sapiens [Chen 2003]
- 105 s-1 for peptide A13 (pH7.5, 37°C); Homo sapiens [Chen 2002]
- 124 s-1 for peptide A21 (pH7.5, 37°C); Homo sapiens [Chen 2002]
- 16.7 s-1 for Ac-Pro-Leu-Gly-[2-mercapto-4-methylpentanoyl]-Leu-Gly-OEt (pH 7.5, 37°C, GaCD, without fibronectin-like insert); Homo sapiens [Cheng 2003]
- 17 s-1 for peptide B74 (37°C, mutant E412D); Homo sapiens [Chen 2003]
- 18 s-1 for peptide A13R (37°C, mutant E412D); Homo sapiens [Chen 2003]
- 19.5 s-1 for Ac-Pro-Leu-Gly-[2-mercapto-4-methylpentanoyl]-Leu-Gly-OEt (pH 7.5, 37°C, GaCDfn, with fibronectin-like insert); Homo sapiens [Cheng 2003]
- 2 s-1 for Gly-Pro-Gln-Gly-Ile-Ala-Ser-Gln; Homo sapiens [Netzel-Arnett 1993]
- 2-8 s-1 for peptide A13R (37°C); Homo sapiens [Chen 2003]
- 2-8 s-1 for peptide A13R (pH7.5, 37°C); Homo sapiens [Chen 2002]
- 2.69 s-1 for Gly-Pro-Gln-Gly-Ile-Ala-Gly-Gln; Homo sapiens [Netzel-Arnett 1993]
- 202 s-1 for peptide A34 (37°C); Homo sapiens [Chen 2003]
- 202 s-1 for peptide A34 (pH7.5, 37°C); Homo sapiens [Chen 2002]
- 204 s-1 for peptide A13P (pH7.5, 37°C); Homo sapiens [Chen 2002]
- 26 s-1 for peptide C9 (37°C, mutant E412D); Homo sapiens [Chen 2003]
- 264 s-1 for peptide B74P (pH7.5, 37°C); Homo sapiens [Chen 2002]
- 3-6 s-1 for MOAcPLGLA2pr(Dnp)-AR-NH2 (pH 8.0, 25°C, 62 kDa form); Homo sapiens [Olson 1997]
- 3.18 s-1 for MOAcPLGLA2pr(Dnp)-AR-NH2 (pH 8.0, 25°C, 62 kDa form); Homo sapiens [Olson 1997]
- 3.33 s-1 for Gly-Pro-Gln-Gly-Ile-Phe-Gly-Gln; Homo sapiens [Netzel-Arnett 1993]
- 31 s-1 for peptide A13 (37°C, mutant E412D); Homo sapiens [Chen 2003]
- 353 s-1 for peptide B37 (pH7.5, 37°C); Homo sapiens [Chen 2002]
- 36.4 s-1 for fibrinogen (cleavage of the alpha-chain of the native substrate, full-length MMP-2, pH 7.1, 37°C); Homo sapiens [Monaco 2007]
- 4.7 s-1 for Dnp-Pro-beta-cyclohexyl-Ala-Gly-Cys(Me)-His-Ala-Lys(N-Me-Abz)-NH2 (pH 7.5, 37°C, GaCDfn, with fibronectin-like insert); Homo sapiens [Cheng 2003]
- 400 s-1 for peptide A3 (37°C); Homo sapiens [Chen 2003]
- 400 s-1 for peptide A3 (pH7.5, 37°C); Homo sapiens [Chen 2002]
- 5.4 s-1 for Dnp-Pro-beta-cyclohexyl-Ala-Gly-Cys(Me)-His-Ala-Lys(N-Me-Abz)-NH2 (pH 7.5, 37°C, GaCD, without fibronectin-like insert); Homo sapiens [Cheng 2003]
- 510 s-1 for peptide B49 (pH7.5, 37°C); Homo sapiens [Chen 2002]
- 60 s-1 for peptide A34 (37°C, mutant E412D); Homo sapiens [Chen 2003]
- 601 s-1 for peptide A21A (pH7.5, 37°C); Homo sapiens [Chen 2002]
- 61 s-1 for peptide B74R (pH7.5, 37°C); Homo sapiens [Chen 2002]
- 622 s-1 for peptide B74 (37°C); Homo sapiens [Chen 2003]
- 622 s-1 for peptide B74 (pH7.5, 37°C); Homo sapiens [Chen 2002]
- 73 s-1 for peptide A3 (37°C, mutant E412D); Homo sapiens [Chen 2003]
- 740 s-1 for peptide C9 (37°C); Homo sapiens [Chen 2003]
- 740 s-1 for peptide C9 (pH7.5, 37°C); Homo sapiens [Chen 2002]

kcat/KM:
- 30000 mM-1 s-1 for LS276-THP (pH 7.4, 37°C); Homo sapiens [Akers 2012]

Specific activity:
- MMP-2 activity in embryonic tissues of wild-type and caireticulin-deficient mice, overview; Mus musculus [Wu 2007]
- assay procedure; Homo sapiens [Murphy 1995]
- enzyme activity in leiomyoma and myometrium, overview; Homo sapiens [Bogusiewicz 2007]
- quantitative MMP-2 expression analysis of untreated and induced cells, overview; Rattus norvegicus [Mountain 2007]
- 0.368 µmol/min/mg (GaCDfn, with fibronectin-like insert); Homo sapiens [Cheng 2003]
- 1045 µmol/min/mg (37°C); Bos taurus [Das 2004]
- 11.8 µmol/min/mg (GaCD, without fibronectin-like insert); Homo sapiens [Cheng 2003]

Function:
- MMP-2 has two isoforms: the 72 kDa latent form and an active form of 62 kDa, which is generated from the 10 kDa pro-domain cut-off. MMP-2 isoforms identification and determination of activities, overview; Homo sapiens [Baez 2019]
- crucial role of the fibronectin-like domain in enzymatic activities, it is involved in substrate binding; Cyprinus carpio [Wang 2014]
- enzyme MMP-2 forms heterodimers with various proteins, including TIMP-2, TIMP-3, TIMP-4, and glycosaminoglycans. Disruption of the cysteine-zinc ion pairing by homodimerization of MMP-2 opens the active site, but it may accommodate only small peptide substrates. Thus, MMP-2 propeptide processing is a prerequisite to gain its proteolytic activity against large substrates, including gelatin; Homo sapiens [Koo 2012]
- the SDF-1a/CXCR4 axis is involved in osteopontininduced MMP-2 expression and activity, overview; Homo sapiens [Zhang 2011]
- thrombin-dependent MMP-2 activity is regulated by heparan sulfate, molecular mechanism, regulatory role of hemopexin-like domain in MMP-2 degradation, overview; Homo sapiens [Koo 2010]
- malfunction (in de novo formed fat pads, resulting from preadipocytes with Mmp2 knockdown, the expression of aP2, Ppar-gamma and adiponectin is significantly lower, and collagen is more preserved. The fat pad weights as well as size and density of adipocytes or blood vessels are not significantly different from controls, phenotype, overview); Mus musculus [Bauters 2015]
- malfunction (induction of diabetes in transgenic mice overexpressing human MMP2 show ignificant improvements in glycemia, glucose tolerance and insulin secretion compared to diabetic wild-type mice. Increased hMMP2 levels in mice correlate with significant reduction in islet beta-cell apoptosis compared to wild-type counterparts, and an inhibitor of hMMP2 reverses this mitigating activity against diabetes); Homo sapiens [Nishihama 2018]
- malfunction (knockdown of LvMMP-2 expression decreases shrimp cumulative mortality upon oxidative stress. Knocked-down expression of LvMMP-2 depresse sthe expression of penaeidin2 and beta-defensin. Downregulation of LvMMP-2 suppresses the cumulative mortality of shrimp infected with white spot syndrome virus (WSSV) or with Vibrio alginolyticus); Penaeus vannamei [Lian 2019]
- malfunction (the inactivation of the MMP-2 gene prevents thrombosis induced by weak, but not strong, stimuli but produces only a moderate prolongation of the bleeding time. MMP-2 deficient mice have hyporeactive platelets, a defective thrombotic response and mildly impaired hemostasis); Homo sapiens [Momi 2009]
- malfunction (women with endometriosis show decreased MMP-2 activity in eutopic endometrium as compared to women without endometriosis, while ectopic ovarian endometrioma show significantly elevated MMP-2 activity with disease severity. Increased MMP-2 activation with disease progression); Homo sapiens [Jana 2016]
- metabolism (aortic stiffness is an independent risk factor for development of cardiovascular diseases. Activation of renin-angiotensin-aldosterone system (RAAS) including angiotensin converting enzyme (ACE) activity leads to overproduction of angiotensin II (ANGII) from its precursor angiotensin I (ANGI). ANGII leads to overexpression and activation of matrix metalloproteinase-2 (MMP2), which is critically associated with pathophysiology of aortic stiffness); Rattus norvegicus [Kopaliani 2016]
- metabolism (evaluation of the effect that the hormonal fluctuations of the reproductive cycle have on the stromal remodeling and the expression and activity of matrix metalloproteinases MMP-2 and -9 in the adult female gerbil prostate, overview); Meriones unguiculatus [Santos 2011]
- metabolism (expansion of adipose tissue is dependent on adipogenesis, angiogenesis and extracellular matrix remodeling by the gelatinase subfamily of the matrix metalloproteinases, overview); Mus musculus [Bauters 2015]
- physiological function (LvMMP-2 plays a role in innate immunity response. Promoter activity of LvMMP-2 is enhanced by LvNRF2 in a ARE site dependent-manner. Overexpression of Lvc-Jun in S2 cells demonstrates that AP-1 factor c-Jun is also involved in LvMMP-2 regulation); Penaeus vannamei [Lian 2019]
- physiological function (MMP-2 isoforms do not seem to be directly involved with Mycobacterium tuberculosis evolution of infection); Homo sapiens [Baez 2019]
- physiological function (chronic progression of diabetes is associated with decreased pancreatic islet mass due to apoptosis of beta-cells. Patients with diabetes have increased circulating matrix metalloproteinase-2 (MMP2). MMP2 might inhibit cell apoptosis, including islet beta-cells. The increased activation of Akt and BAD induced by hMMP2 in beta-cells compared to controls, links this signaling pathway to the anti-apoptotic activity of hMMP2, a property that is reversible by both an hMMP2 inhibitor and antibody against integrin-beta3. hMMP2 may attenuate the severity of diabetes by protecting islet beta-cells from apoptosis through an integrin-mediated activation of the Akt/BAD pathway. Preliminary treatment of cells, e.g. HepG2 cells, HUVE cells, and NHM cells, with active hMMP2 for 30-min significantly inhibits apoptosis (induced by starvation), hMMP2 inhibits apoptosis of beta-cell lines, which is modulated by intergrins); Homo sapiens [Nishihama 2018]
- physiological function (enzyme MMP-2 is considered a major enzyme involved in the turnover of the extracellular matrix. The enzyme is involved in the degradation of fibrillin-1 and fibrillin-2, the degradation patterns differ between the eye and the periodontal ligaments, possibly reflecting the sensitivity of fibrillin-1 and fibrillin-2 of each type of oxytalan fiber against enzyme MMP-2); Homo sapiens [Kawagoe 2013]
- physiological function (in adult rats, in opposite to development of tooth, the MMP-9 and MMP-2 present in the odontogenic region does not seem to play a direct role in the remodeling matrix, even after post-shortening procedures which to lead an acceleration of the eruption process in the incisor); Rattus norvegicus [Gomes 2011]
- physiological function (matrix metalloproteinase-2 (gelatinase A) is a mediator of cancer metastasis, but it is also thought to be involved in several aspects of cancer development, including cell growth and inflammation. MMP-2 may be associated with colorectal cancer development and invasion in the Tunisian population); Homo sapiens [Nejima 2017]
- physiological function (platelet-derived MMP-2 facilitates thrombus formation); Homo sapiens [Momi 2009]
- physiological function (potential role of the MMP system in avian oviduct development, avian reproductive system differs from that of mammals. The gelatinases, stromelysins and matrilysins, all belonging to the MMP family, are capable of degrading major constituents of basement membranes, including type IV collagen, laminin and fibronectin. Gelatinolytic activity of MMPs in the chicken oviduct during maturation, overview); Gallus gallus [Lesniak-Walentyn 2016]
- physiological function (regulation of matrix metalloproteinase-2 activity by COX-2-PGE2-pAKT axis promotes angiogenesis in endometriosis. Analysis of the regulation of MMP-2 activity in endothelial cells and on angiogenesis during progression of ovarian endometriosis, overview. Involvement of MT1MMP and TIMP-2 in MMP-2 activation during progression of endometriosis); Homo sapiens [Jana 2016]
- physiological function (the enzyme act as important oncogenes that improve invasiveness of cancer cells); Homo sapiens [Musumeci 2015]
- physiological function (the enzyme exhibits gelatinolytic activity which is enhanced by p-aminophenylmercuric acetate (APMA). The APMA treated enzyme probably also produces proteolytic products of myosin and other muscle proteins); Homo sapiens [Ren 2019]
- physiological function (the enzyme gelatinase A is involved in adipogenesis, selective modulation of MMP-2 levels affects adipogenesis); Mus musculus [Bauters 2015]

References:
[Netzel-Arnett 1993] Netzel-Arnett, S.; Sang, Q.X.; Moore, W.G.I.; Navre, M.; Birkedal-Hansen, H.; van Wart, H.E. Comparative sequence specificities of human 72- and 92-kDa gelatinases (type IV collagenases) and PUMP (matrilysin) (1993), Biochemistry, 32, 6427-6432.
[Okada 1990] Okada, Y.; Morodomi, T.; Enghild, J.J.; Suzuki, K.; Yasui, A.; Nakanishi, I.; Salvesen, G.; Nagase, H. Matrix metalloproteinase 2 from human rheumatoid synovial fibroblasts. Purification and activation of the precursor and enzymic properties (1990), Eur. J. Biochem., 194, 721-730.
[Murphy 1985] Murphy, G.; McAlpine, C.G.; Poll, C.T.; Reynolds, J.J. Purification and characterization of a bone metalloproteinase that degrades gelatin and types IV and V collagen (1985), Biochim. Biophys. Acta, 831, 49-58.
[Ochieng 1994] Ochieng, J.; Fridman, R.; Nangia-Makker, P.; Kleiner, D.E.; Liotta, L.A.; Stetler-Stevenson, W.G.; Raz, A. Galectin-3 is a novel substrate for human matrix metalloproteinases-2 and -9 (1994), Biochemistry, 33, 14109-14114.
[Imai 1995] Imai, K.; Shikata, H.; Okada, Y. Degradation of vitronectin by matrix metalloproteinases-1, -2, -3, -7 and -9 (1995), FEBS Lett., 369, 249-251.
[Aimes 1995] Aimes, R.T.; Quingley, J.P. Matrix metalloproteinase-2 is an interstitial collagenase. Inhibitor-free enzyme catalyzes the cleavage of collagen fibrils and soluble native type I collagen generating the specific 3/4- and 1/4-length fragments (1995), J. Biol. Chem., 270, 5872-5876.
[Fridman 1993] Fridman, R.; Bird, R.E.; Hoyhta, M.; Oelkuct, M.; Komarek, D.; Liang, C.M.; Berman, M.L.; Liotta, L.A.; Stetler-Stevenson, W.G.; Fuerst, T.R. Expression of human recombinant 72 kDa gelatinase and tissue inhibitor of metalloproteinase-2 (TIMP-2): characterization of complex and free enzyme (1993), Biochem. J., 289, 411-416.
[Willenbrock 1993] Willenbrock, F.; Crabbe, T.; Slocombe, P.M.; Sutton, C.W.; Docherty, A.J.P.; Cockett, M.I.; O'Shea, M.; Brocklehurst, K.; Phillips, I.R.; Murphy, G. The activity of the tissue inhibitors of metalloproteinases is regulated by C-terminal domain interactions: a kinetic analysis of the inhibition of gelatinase A (1993), Biochemistry, 32, 4330-4337.
[Miyazaki 1993] Miyazaki, K.; Funahashi, K.; Numata, Y.; Koshikawa, N.; Akaogi, K.; Kikkawa, Y.; Yasumitsu, H.; Umeda, M. Purification and characterization of a two-chain form of tissue inhibitor of metalloproteinases (TIMP) type 2 and a low molecular weight TIMP-like protein (1993), J. Biol. Chem., 268, 14387-14393.
[Kolkenbrock 1994] Kolkenbrock, H.; Hecker-Kia, A.; Orgel, D.; Ruppitsch, W.; Ulbrich, N. Activity of ternary gelatinase A-TIMP-2-matrix metallo-proteinase complexes (1994), Biol. Chem. Hoppe-Seyler, 375, 589-595.
[Ye 1995] Ye, Q.Z.; Johnson, L.L.; Yu, A.E.; Hupe, D. Reconstructed 19 kDa catalytic domain of gelatinase A is an active proteinase (1995), Biochemistry, 34, 4702-4708.
[Gohlke 1996] Gohlke, U.; Gomis-Ruth, F.X.; Crabbe, T.; Murphy, G.; Docherty, A.J.P.; Bode, W. The C-terminal (haemopexin-like) domain structure of human gelatinase A (MMP2): structural implications for its function (1996), FEBS Lett., 378, 126-130.
[Murphy 1995] Murphy, G.; Crabbe, T. Gelatinases A and B (1995), Methods Enzymol., 248, 470-484.
[Fridman 1995] Fridman, R.; Toth, M.; Pena, D.; Mobashery, S. Activation of progelatinase B (MMP-9) by gelatinase A (MMP-2) (1995), Cancer Res., 55, 2548-2555.
[Hutton 1998] Hutton, M.; Willenbrock, F.; Brocklehurst, K.; Murphy, G. Kinetic analysis of the mechanism of interaction of full-length TIMP-2 and gelatinase A: evidence for the existence of a low-affinity intermediate (1998), Biochemistry, 37, 10094-10098.
[Lee 2002] Lee, S.J.; Jang, J.W.; Kim, Y.M.; Lee, H.I.; Jeon, J.Y.; Kwon, Y.G.; Lee, S.T. Endostatin binds to the catalytic domain of matrix metalloproteinase-2 (2002), FEBS Lett., 519, 147-152.
[Bigg 1997] Bigg, H.F.; Shi, Y.E.; Liu, Y.E.; Steffensen, B.; Overall, C.M. Specific, high affinity binding of tissue inhibitor of metalloproteinases-4 (TIMP-4) to the COOH-terminal hemopexin-like domain of human gelatinase A. TIMP-4 binds progelatinase A and the COOH-terminal domain in a similar manner to TIMP-2 (1997), J. Biol. Chem., 272, 15496-15500.
[Olson 1997] Olson, M.W.; Gervasi, D.C.; Mobashery, S.; Fridman, R. Kinetic analysis of the binding of human matrix metalloproteinase-2 and -9 to tissue inhibitor of metalloproteinase (TIMP)-1 and TIMP-2 (1997), J. Biol. Chem., 272, 29975-29983.
[Chen 2002] Chen, E.I.; Kridel, S.J.; Howard, E.W.; Li, W.; Godzik, A.; Smith, J.W. A unique substrate recognition profile for matrix metalloproteinase-2 (2002), J. Biol. Chem., 277, 4485-4491.
[Higashi 2003] Higashi, S.; Miyazaki, K. Identification of a region of beta-amyloid precursor protein essential for its gelatinase A inhibitory activity (2003), J. Biol. Chem., 278, 14020-14028.
[Chen 2003] Chen, E.I.; Li, W.; Godzik, A.; Howard, E.W.; Smith, J.W. A residue in the S2 subsite controls substrate selectivity of matrix metalloproteinase-2 and matrix metalloproteinase-9 (2003), J. Biol. Chem., 278, 17158-17163.
[Lauer-Fields 2003] Lauer-Fields, J.L.; Sritharan, T.; Stack, M.S.; Nagase, H.; Fields, G.B. Selective hydrolysis of triple-helical substrates by matrix metalloproteinase-2 and -9 (2003), J. Biol. Chem., 278, 18140-18145.
[Cheng 2003] Cheng, D.; Shen, Q.; Nan, F.; Qian, Z.; Ye, Q.Z. Purification and characterization of catalytic domains of gelatinase A with or without fibronectin insert for high-throughput inhibitor screening (2003), Protein Expr. Purif., 27, 63-74.
[Ikejiri 2005] Ikejiri, M.; Bernardo, M.M.; Meroueh, S.O.; Brown, S.; Chang, M.; Fridman, R.; Mobashery, S. Design, synthesis, and evaluation of a mechanism-based inhibitor for gelatinase A (2005), J. Org. Chem., 70, 5709-5712.
[Das 2004] Das, S.; Mandal, M.; Mandal, A.; Chakraborti, T.; Chakraborti, S. Identification, purification and characterization of matrix metalloproteinase-2 in bovine pulmonary artery smooth muscle plasma membrane (2004), Mol. Cell. Biochem., 258, 73-89.
[Mountain 2007] Mountain, D.J.; Singh, M.; Menon, B.; Singh, K. Interleukin-1beta increases expression and activity of matrix metalloproteinase-2 in cardiac microvascular endothelial cells: role of PKCalpha/beta1 and MAPKs (2007), Am. J. Physiol. Cell Physiol., 292, C867-C875.
[Monaco 2007] Monaco, S.; Gioia, M.; Rodriguez, J.; Fasciglione, G.F.; Di Pierro, D.; Lupidi, G.; Krippahl, L.; Marini, S.; Coletta, M. Modulation of the proteolytic activity of matrix metalloproteinase-2 (gelatinase A) on fibrinogen (2007), Biochem. J., 402, 503-513.
[Xu 2007] Xu, X.; Chen, Z.; Wang, Y.; Bonewald, L.; Steffensen, B. Inhibition of MMP-2 gelatinolysis by targeting exodomain-substrate interactions (2007), Biochem. J., 406, 147-155.
[Moroy 2007] Moroy, G.; Denhez, C.; El Mourabit, H.; Toribio, A.; Dassonville, A.; Decarme, M.; Renault, J.H.; Mirand, C.; Bellon, G.; Sapi, J.; Alix, A.J.; Hornebeck, W.; Bourguet, E. Simultaneous presence of unsaturation and long alkyl chain at P1 of Ilomastat confers selectivity for gelatinase A (MMP-2) over gelatinase B (MMP-9) inhibition as shown by molecular modelling studies (2007), Bioorg. Med. Chem., 15, 4753-4766.
[Emara 2006] Emara, M.; Cheung, P.Y. Inhibition of sulfur compounds and antioxidants on MMP-2 and -9 at the activity level found during neonatal hypoxia-reoxygenation (2006), Eur. J. Pharmacol., 544, 168-173.
[Bogusiewicz 2007] Bogusiewicz, M.; Stryjecka-Zimmer, M.; Postawski, K.; Jakimiuk, A.J.; Rechberger, T. Activity of matrix metalloproteinase-2 and -9 and contents of their tissue inhibitors in uterine leiomyoma and corresponding myometrium (2007), Gynecol. Endocrinol., 23, 541-546.
[Higashi 2008] Higashi, S.; Miyazaki, K. Identification of amino acid residues of the matrix metalloproteinase-2 essential for its selective inhibition by beta-amyloid precursor protein-derived inhibitor (2008), J. Biol. Chem., 283, 10068-10078.
[Rutges 2008] Rutges, J.; Kummer, J.; Oner, F.; Verbout, A.; Castelein, R.; Roestenburg, H.; Dhert, W.; Creemers, L. Increased MMP-2 activity during intervertebral disc degeneration is correlated to MMP-14 levels (2008), J. Pathol., 214, 523-530.
[Robinet 2008] Robinet, A.; Emonard, H.; Banyai, L.; Laronze, J.Y.; Patthy, L.; Hornebeck, W.; Bellon, G. Collagen-binding domains of gelatinase A and thrombospondin-derived peptides impede endocytic clearance of active gelatinase A and promote HT1080 fibrosarcoma cell invasion (2008), Life Sci., 82, 376-382.
[Wu 2007] Wu, M.; Massaeli, H.; Durston, M.; Mesaeli, N. Differential expression and activity of matrix metalloproteinase-2 and -9 in the calreticulin deficient cells (2007), Matrix Biol., 26, 463-472.
[Nakaichi 2007] Nakaichi, M.; Yunuki, T.; Okuda, M.; Une, S.; Taura, Y. Activity of matrix metalloproteinase-2 (MMP-2) in canine oronasal tumors (2007), Res. Vet. Sci., 82, 271-279.
[Whitlock 2007] Whitlock, G.A.; Dack. K.N.; Dickinson, R.P.; Lewis M.L A novel series of highly selective inhibitors of MMP-3 (2007), Bioorg. Med. Chem. Lett., 17, 6750-6753.
[Momi 2009] Momi, S.; Falcinelli, E.; Giannini, S.; Ruggeri, L.; Cecchetti, L.; Corazzi, T.; Libert, C.; Gresele, P. Loss of matrix metalloproteinase 2 in platelets reduces arterial thrombosis in vivo (2009), J. Exp. Med., 206, 2365-2379.
[Akers 2012] Akers, W.J.; Xu, B.; Lee, H.; Sudlow, G.; Fields, G.B.; Achilefu, S.; Edwards, W.B. Detection of MMP-2 and MMP-9 activity in vivo with a triple-helical peptide optical probe (2012), Bioconjug. Chem., 23, 656-663.
[Santos 2011] Santos, F.C.; Rochel-Maia, S.S.; Fochi, R.A.; Justulin, L.A.; Santos, S.A.; Vilamaior, P.S.; Felisbino, S.L.; Goes, R.M.; Taboga, S.R. MMP-2 and MMP-9 localization and activity in the female prostate during estrous cycle (2011), Gen. Comp. Endocrinol., 173, 419-427.
[Koo 2010] Koo, B.H.; Han, J.H.; Yeom, Y.I.; Kim, D.S. Thrombin-dependent MMP-2 activity is regulated by heparan sulfate (2010), J. Biol. Chem., 285, 41270-41279.
[Gomes 2011] Gomes, J.R.; Omar, N.F.; dos Santos Neves, J.; Narvaes, E.A.; Novaes, P.D. Immunolocalization and activity of the MMP-9 and MMP-2 in odontogenic region of the rat incisor tooth after post shortening procedure (2011), J. Mol. Histol., 42, 153-159.
[Zhang 2011] Zhang, R.; Pan, X.; Huang, Z.; Weber, G.F.; Zhang, G. Osteopontin enhances the expression and activity of MMP-2 via the SDF-1/CXCR4 axis in hepatocellular carcinoma cell lines (2011), PLoS ONE, 6, e23831.
[Kawagoe 2013] Kawagoe, M.; Tsuruga, E.; Oka, K.; Sawa, Y.; Ishikawa, H. Matrix metalloproteinase-2 degrades fibrillin-1 and fibrillin-2 of oxytalan fibers in the human eye and periodontal ligaments in vitro (2013), Acta Histochem. Cytochem., 46, 153-159.
[Bauters 2015] Bauters, D.; Scroyen, I.; Van Hul, M.; Lijnen, H. Gelatinase A (MMP-2) promotes murine adipogenesis (2015), Biochim. Biophys. Acta, 1850, 1449-1456.
[Musumeci 2015] Musumeci, G.; Magro, G.; Cardile, V.; Coco, M.; Marzagalli, R.; Castrogiovanni, P.; Imbesi, R.; Graziano, A.; Barone, F.; Di Rosa, M.; Castorina, S.; Castorina, A. Characterization of matrix metalloproteinase-2 and -9, ADAM-10 and N-cadherin expression in human glioblastoma multiforme (2015), Cell Tissue Res., 362, 45-60.
[Koo 2012] Koo, B.; Kim, Y.; Han, J.; Kim, D. Dimerization of matrix metalloproteinase-2 (MMP-2): functional implication in MMP-2 activation (2012), J. Biol. Chem., 287, 22643-22653.
[Higashi 2013] Higashi, S.; Hirose, T.; Takeuchi, T.; Miyazaki, K. Molecular design of a highly selective and strong protein inhibitor against matrix metalloproteinase-2 (MMP-2) (2013), J. Biol. Chem., 288, 9066-9076.
[Wang 2014] Wang, C.; Zhan, C.; Cai, Q.; Du, C.; Liu, G.; Su, W.; Cao, M. Expression and characterization of common carp (Cyprinus carpio) matrix metalloproteinase-2 and its activity against type I collagen (2014), J. Biotechnol., 177, 45-52.
[Ren 2019] Ren, X.; Lamb, G.D.; Murphy, R.M. Distribution and activation of matrix metalloproteinase-2 in skeletal muscle fibers (2019), Am. J. Physiol. Cell Physiol., 317, C613-C625 .
[Nejima 2017] Nejima, D.; Zarkouna, Y.; Pujol, P.; Gammoudi, A.; Boussen, H.; Manai, M. Clinicopathologic and prognostic significance of gelatinase A in Tunisian colorectal cancer a case-control study (2017), Appl. Immunohistochem. Mol. Morphol., 25, 64-70 .
[Lesniak-Walentyn 2016] Lesniak-Walentyn, A.; Hrabia, A. Expression and localization of matrix metalloproteinases (MMP-2, -7, -9) and their tissue inhibitors (TIMP-2, -3) in the chicken oviduct during maturation (2016), Cell Tissue Res., 364, 185-197 .
[Lian 2019] Lian, Y.Y.; He, H.H.; Zhang, C.Z.; Li, X.C.; Chen, Y.H. Functional characterization of a matrix metalloproteinase 2 gene in Litopenaeus vannamei (2019), Fish Shellfish Immunol., 84, 404-413 .
[Nishihama 2018] Nishihama, K.; Yasuma, T.; Yano, Y.; D Alessandro-Gabazza, C.N.; Toda, M.; Hinneh, J.A.; Baffour Tonto, P.; Takeshita, A.; Totoki, T.; Mifuji-Moroka, R.; Kobayashi, T.; Iwasa, M.; Takei, Y.; Morser, J.; Cann, I.; Gabazza, E.C. Anti-apoptotic activity of human matrix metalloproteinase-2 attenuates diabetes mellitus (2018), Metab. Clin. Exp., 82, 88-99 .
[Baez 2019] Baez, I.B.; Sampieri, C.L.; Solano, F.C.; Martinez Cazares, M.T.; Montero, H.; Cuevas, R.Z. Activity of matrix metalloproteinase 2 and 9 isoforms in sputum samples from individuals infected with M. tuberculosis (2019), Microb. Pathog., 135, 103607 .
[Abu Bakar 2019] Abu Bakar, A.R.; Ripen, A.M.; Merican, A.F.; Mohamad, S.B. Enzymatic inhibitory activity of Ficus deltoidea leaf extract on matrix metalloproteinase-2, 8 and 9 (2019), Nat. Prod. Res., 33, 1765-1768 .
[Kopaliani 2016] Kopaliani, I.; Martin, M.; Zatschler, B.; Mueller, B.; Deussen, A. Whey peptide isoleucine-tryptophan inhibits expression and activity of matrix metalloproteinase-2 in rat aorta (2016), Peptides, 82, 52-59 .
[Jana 2016] Jana, S.; Chatterjee, K.; Ray, A.K.; DasMahapatra, P.; Swarnakar, S. Regulation of matrix metalloproteinase-2 activity by COX-2-PGE2-pAKT axis promotes angiogenesis in endometriosis (2016), PLoS ONE, 11, e0163540 .